EC 3.6.4.7: peroxisome-assembly ATPase (BRENDA) (part 2 of 2)
Reaction: ATP + H2O = ADP + phosphate

Grimm, I.; Erdmann, R.; Girzalsky, W. Role of AAA+-proteins in peroxisome biogenesis and function (2016), Biochim. Biophys. Acta, 1863, 828-837.
Organisms: Arabidopsis thaliana, Escherichia coli, Homo sapiens, Mus musculus, Ogataea angusta, Penicillium chrysogenum, Saccharomyces cerevisiae
Subunits: heterohexamer (AAA+ modules consist of an ASCE domain and a C-terminal attached C-domain. The ASCE domain harbors the Walker A (p-loop) and Walker B motifs as well as the Sensor 1 and arginine-fingers (Arg-finger) within the second region of homology (SRH). The Sensor 2 is located in the C-domain. Hexameric ring formation with ATP binding sides located between the interfaces of the AAA+ protomers, Pex1p/Pex6p forms a type II heterohexameric complex with two AAA+ rings (D1 ring, D2 ring) and large N-terminal domains positioned on top and aside of the double ring structure) [Homo sapiens, Saccharomyces cerevisiae, Mus musculus]; homohexamer (AAA+ modules consist of an ASCE domain and a C-terminal attached C-domain. The ASCE domain harbors the Walker A (p-loop) and Walker B motifs as well as the Sensor 1 and arginine-fingers (Arg-finger) within the second region of homology (SRH). The Sensor 2 is located in the C-domain. Hexameric ring formation with ATP binding sides located between the interfaces of the AAA+ protomers, the enzyme combines its AAA+ ring with a C-terminal protease segment) [Arabidopsis thaliana, Escherichia coli, Ogataea angusta, Penicillium chrysogenum]; since interaction of Pex1p and Pex6p strongly depends on accurate nucleotide binding, heterohexameric complex formation might be a reversible process, autoregulated by the ATPase cycle of the AAA+-peroxins [Mus musculus]; since interaction of Pex1p and Pex6p strongly depends on accurate nucleotide binding, heterohexameric complex formation might be a reversible process, autoregulated by the ATPase cycle of the AAA+-peroxins. Under ATP depletion, Pex6p remains at the peroxisomal membrane, whereas Pex1p is released to the cytosol, probably as homotrimeric version [Homo sapiens]; when the yeast Pex1p-Pex6p complex disassembles under ATP depleting conditions, Pex1p adopts a homotrimeric conformation, while Pex6p is monomeric. Since interaction of Pex1p and Pex6p strongly depends on accurate nucleotide binding, heterohexameric complex formation might be a reversible process, autoregulated by the ATPase cycle of the AAA+-peroxins [Saccharomyces cerevisiae]
Crystal structure: analysis of the crystal structures of the extreme N-terminal part of murine Pex1p exposed a double-psi-beta-barrel fold with similarities to adaptor binding domains of p97 and NSF [Mus musculus]
Names used: APEM10 [Arabidopsis thaliana]; lon [Arabidopsis thaliana, Escherichia coli, Ogataea angusta, Penicillium chrysogenum]; lon protease [Arabidopsis thaliana, Escherichia coli, Ogataea angusta, Penicillium chrysogenum]; lon2 [Arabidopsis thaliana]; peroxisomal Lon-protease [Arabidopsis thaliana, Escherichia coli, Ogataea angusta, Penicillium chrysogenum]; Pex1p [Homo sapiens, Saccharomyces cerevisiae, Mus musculus]; Pex1p-Pex6p complex [Saccharomyces cerevisiae]; Pex1p/Pex6p [Homo sapiens, Saccharomyces cerevisiae, Mus musculus]; Pex6p [Homo sapiens, Saccharomyces cerevisiae]; Pln [Penicillium chrysogenum]

Bartoszewska, M.; Williams, C.; Kikhney, A.; Opalinski, L.; van Roermund, C.W.T.; de Boer, R.; Veenhuis, M.; van der Klei, I.J. Peroxisomal proteostasis involves a Lon family protein that functions as protease and chaperone (2012), J. Biol. Chem., 287, 27380-27395.
Organisms: Penicillium chrysogenum, Penicillium chrysogenum DS54465, Rattus norvegicus
Protein: gene pln [Penicillium chrysogenum, Penicillium chrysogenum DS54465]; Lonp2 (Q3MIB4) (Lon protease homolog 2, peroxisomal; gene Lonp2) [Rattus norvegicus]
Natural substrates and products: identification of a peroxisome-specific isoform of Lon protease, an ATP-dependent protease with chaperone-like activity [Rattus norvegicus]; Pln is a bifunctional protein with chaperone and protease activities, it acts as an ATP-fueled protease and chaperone. Oxidatively damaged, but not the native protein, is a substrate of the Pln protease [Penicillium chrysogenum, Penicillium chrysogenum DS54465]
Substrates and products: alpha-casein + H2O -> ? (ATP-driven proteolytic activity against unfolded model protein) [Penicillium chrysogenum, Penicillium chrysogenum DS54465]; beta-casein + H2O -> ? (ATP-driven proteolytic activity against unfolded model protein) [Penicillium chrysogenum, Penicillium chrysogenum DS54465]; Pln has chaperone activity in vitro [Penicillium chrysogenum, Penicillium chrysogenum DS54465]
Cofactors: ATP [Penicillium chrysogenum, Rattus norvegicus]
Function: malfunction (in cells of a PLN deletion strain, peroxisomes contain protein aggregates, a major component of which is catalase-peroxidase. Cells of the pln mutant strain contain enhanced levels of catalase-peroxidase protein but reduced catalase-peroxidase enzyme activities. And the absence of Pln results in the formation of protein aggregates in the peroxisomal matrix) [Penicillium chrysogenum]; metabolism (the enzyme is involved in the peroxisome quality control system) [Penicillium chrysogenum]; molecular structure modeling [Penicillium chrysogenum]; physiological function (Pln is an ATP-dependent protease that digests unfolded substrates e.g. oxidatively damaged catalase-peroxidase, and displays chaperone-like activity, circumventing accumulation of protein aggregates in peroxisomes that compromise organelle function. Peroxisomal proteostasis involves the Lon family protein that functions as protease and chaperone, Pln is crucial for peroxisome proteostasis) [Penicillium chrysogenum]
Localisation: immunohistochemic subcellular localization study [Rattus norvegicus]; peroxisome [Penicillium chrysogenum]; peroxisome (peroxisome-specific isoform of Lon protease, peroxisomal proteome analysis) [Rattus norvegicus]
Source tissue: liver [Rattus norvegicus]; mycelium [Penicillium chrysogenum]
Variants: S815A (site-directed mutagensis, a single amino acid substitution in the conserved catalytic dyad leads to a proteolytically inactive variant Plnin) [Penicillium chrysogenum]
Subunits: heptamer (7 * 147000, small-angle X-ray scattering, SAXS, analysis) [Penicillium chrysogenum]
Molecular weight: 147000 Da (7 * 147000, small-angle X-ray scattering, SAXS, analysis) [Penicillium chrysogenum]; 1100000 Da (small-angle X-ray scattering, SAXS, analysis) [Penicillium chrysogenum]
pH optimum: 8 (assay at) [Penicillium chrysogenum]
Temperature optimum: 25 °C (assay at) [Penicillium chrysogenum]
Oxidation stability: enzyme Pln enzyme is sensitive to oxidative damage [Penicillium chrysogenum]
Cloning: gene Lonp2, DNA and amino acid sequence determination and analysis, genetic structure [Rattus norvegicus]; gene pln, recombinant expression of GFP-tagged enzyme in GFP-SKL protoplasts, recombinant expression of Pln protein fused to maltose-binding protein (MBP) at the N-terminus and a His6-tag at the C-terminus, with a tobacco etch virus (TEV) cleavage site between MBP and Pln, in Escherichia coli strain Rosetta 2 [Penicillium chrysogenum]
Purification: partially, peroxisomes isolated from rat liver by usual cell fractionation are further purified by immunoisolation using a specific antibody raised against a peroxisomal membrane protein, PMP70 [Rattus norvegicus]; recombinant MBP-fusion enzyme from Escherichia coli strain Rosetta 2 to homogeneity [Penicillium chrysogenum]
Names used: ATP-dependent lon protease [Penicillium chrysogenum]; lon protease [Penicillium chrysogenum, Rattus norvegicus]; Pln [Penicillium chrysogenum]

Gardner, B.M.; Chowdhury, S.; Lander, G.C.; Martin, A. The Pex1/Pex6 complex is a heterohexameric AAA+ motor with alternating and highly coordinated subunits (2015), J. Mol. Biol., 427, 1375-1388.
Organisms: Saccharomyces cerevisiae
Protein: PEX1 (P24004), PEX6 (P33760) (PEX1 (P24004): PEX1; PEX6 (P33760): PEX6)
Natural substrates and products: ATP + H2O -> ADP + phosphate (the recombinant Pex1-FLAG/His-Pex6 complex is an active ATPase); Pex1 and Pex6 interact in vivo in an ATP-dependent manner. In the absence of nucleotide, the association of Pex1 with Pex6-FLAG is substantially diminished
Substrates and products: ATP + H2O -> ADP + phosphate
Metals and ions: Mg2+ (required)
Inhibitors (-): Pex1 is completely inhibited when Pex6 is trapped in a permanently ATP-bound state, whereas Pex6 maintains some hydrolysis activity despite an ATP-bound state in Pex1; Pex1 is completely inhibited when Pex6 is trapped in a permanently ATP-bound state, whereas Pex6 maintains some hydrolysis activity despite an ATP-bound state in Pex1; Pex15 (the membrane anchor required for Pex1/Pex6 recruitment to peroxisomes inhibits the ATP-hydrolysis activity of Pex1/Pex6; the membrane anchor required for Pex1/Pex6 recruitment to peroxisomes inhibits the ATP-hydrolysis activity of Pex1/Pex6)
KM: 0.7 mM for ATP (recombinant Pex1-FLAG/His-Pex6 complex, pH and temperature not specified in the publication)
Function: evolution (enzymes Pex1 and Pex6 are type-2 AAA+ ATPases); malfunction (a mutation of the conserved Walker A lysine in the D1 domain of Pex1, but not Pex6, dramatically affects the recovery of fully assembled recombinant hexamer); within the Pex1/Pex6 complex, only the D2 ATPase ring hydrolyzes ATP, while nucleotide binding in the D1 ring promotes complex assembly. ATP hydrolysis by Pex1 is highly coordinated with that of Pex6; physiological function (Pex1 and Pex6 are required for the de novo biogenesis of peroxisomes. The Pex1/Pex6 complex is a heterohexameric AAA+ motor with alternating and highly coordinated subunits. The recombinant Pex1-FLAG/His-Pex6 complex is an active ATPase)
Localisation: peroxisomal membrane (Pex15 is the membrane anchor required for Pex1/Pex6 recruitment to peroxisomes)
Variants: a mutation of the conserved Walker A lysine in the D1 domain of Pex1, but not Pex6, dramatically affects the recovery of fully assembled recombinant hexamer. Compared to the ATPase rate of wild-type Pex1/Pex6, this Pex1 D1 Walker A mutant hexamer retains 70% activity. The Pex1 and Pex6 D2 Walker B double mutant shows no ATP-hydrolysis activity. The ATPase rate of the Pex1-WB/Pex6 mutant is very similar to the rate observed for wild-type Pex1/Pex6 at saturating concentrations of tPex15, but unlike for wild-type Pex1/Pex6, no inhibition of Pex1-WB/Pex6 by tPex15 is observed
Subunits: heterohexamer (the Pex1/Pex6 complex is a heterohexameric AAA+ motor with alternating and highly coordinated subunits, structure analysis, overview)
Cloning: gene PEX1, functional expression of FLAG-tagged Pex1 in Saccharomyces cerevisiae, FLAG-tagged Pex1 and His-tagged Pex6 coexpression in Escherichia coli; gene PEX6, functional expression of FLAG-tagged Pex6 in Saccharomyces cerevisiae, FLAG-tagged Pex1 and His-tagged Pex6 coexpression in Escherichia coli
Purification: copurification of recombinant FLAG-tagged Pex1 and His-tagged Pex6 from Escherichia coli by tandem-affinity chromatography using Ni-NTA agarose and alpha-FLAG affinity resin, followed by gel filtration
Names used: Pex1; Pex1/Pex6 complex; PEX6

Saffian, D.; Grimm, I.; Girzalsky, W.; Erdmann, R. ATP-dependent assembly of the heteromeric Pex1p-Pex6p-complex of the peroxisomal matrix protein import machinery (2012), J. Struct. Biol., 179, 126-132.
Organisms: Saccharomyces cerevisiae
Protein: PEX1 (P24004), PEX6 (P33760) (PEX1 (P24004): PEX1; PEX6 (P33760): PEX6)
Natural substrates and products: ATP + H2O -> ADP + phosphate; The recombinant AAA-complex exhibits an ATPase activity
Metals and ions: Mg2+ (required)
Inhibitors (-): disassembly of the complex into its Pex1p and Pex6p subunits is observed upon ATP-depletion; disassembly of the complex into its Pex1p and Pex6p subunits is observed upon ATP-depletion; NEM (in the presence of N-ethylmaleimide, ATPase activity of the peroxisomal AAA-complex is drastically decreased and the complex dissociates; in the presence of N-ethylmaleimide, ATPase activity of the peroxisomal AAA-complex is drastically decreased and the complex dissociates)
KM: 0.17 mM for ATP (recombinant Pex1p/Pex6p complex, pH 7.4, 37°C)
Function: evolution (Pex1p and Pex6p belong to the group of type-II AAA proteins characterized by the presence of two AAA-domains, termed D1 and D2, post-positioned to an N-terminal domain); Pex1p and Pex6p interact and form a heteromeric complex. Disassembly of the complex into its Pex1p and Pex6p subunits is observed upon ATP-depletion, indicating that formation of the Pex1p/Pex6p-complex requires the presence of ATP; physiological function (the peroxisomal matrix protein import is facilitated by soluble receptor molecules which cycle between cytosol and the peroxisomal membrane. At the end of the receptor cycle, the import receptors are exported back to the cytosol in an ATP-dependent manner catalyzed by a complex of Pex1p and Pex6p)
Localisation: peroxisome
Subunits: heterohexamer (Pex1p and Pex6p interact and form a heterohexameric complex in a one-to-one ratio of both AAA-proteins)
Molecular weight: for Pex6p, the effect of ATP is not as striking but it is obvious that the yield for monomeric Pex6p is decreased and higher molecular weight species increased, which again might indicate aggregation; 360000 Da (Pex1p trimeric complex in the presence of ATP, without ATP Pex1p seems to form higher molecular weight structures, most likely aggregates); 700000 Da (recombinant Pex1p/Pex6p complex, gel filtration)
pH optimum: 7.4 (assay at)
Temperature optimum: 37 °C (assay at)
Cloning: organization and cloning of a recombinant Pex1p/Pex6p-complex, recombinant expression of the N-terminally His6-tagged and C-terminally GST-tagged Pex1p/His-Pex6p-complex in Escherichia coli strain Tuner(DE3), ATP-dependence of the Pex1p/Pex6p complex formation
Purification: recombinant N-terminally His6-tagged and C-terminally GST-tagged Pex1p/His-Pex6p-complex from Escherichia coli strain Tuner(DE3) by nickel affinity chromatography and gel filtration
Names used: Pex1p; Pex1p-Pex6p-complex; Pex6p

Ciniawsky, S.; Grimm, I.; Saffian, D.; Girzalsky, W.; Erdmann, R.; Wendler, P. Molecular snapshots of the Pex1/6 AAA+ complex in action (2015), Nat. Commun., 6, 7331.
Organisms: Saccharomyces cerevisiae
Protein: PEX1 (P24004), PEX6 (P33760) (PEX1 (P24004): PEX1; PEX6 (P33760): PEX6)
Natural substrates and products: ATP + H2O -> ADP + phosphate
Metals and ions: Mg2+ (required)
Function: evolution (the enzyme belongs to the type II AAA+ ATPases, which by definition contain two conserved nucleotide-binding domains (D1 and D2) in tandem flanked by less conserved N- and C-terminal regions); malfunction (mutation of the Walker B motif in one D2 domain leads to ATP hydrolysis in the neighbouring domain); yeast Pex1/6 complex structure analysis, structural insights into inter-domain communication of these unique heterohexameric AAA+ assemblies. While the C-terminal nucleotide-binding domains (D2) of Pex6 constitute the main ATPase activity of the complex, both D2 harbour essential substrate-binding motifs. The Pex1/6 complex assembles in the presence of a nucleotide, ATP or ATPgammaS, structure modeling, overview; physiological function (the peroxisomal proteins Pex1 and Pex6 complex fuels essential protein transport across peroxisomal membranes. ATP hydrolysis results in a pumping motion of the complex, suggesting that Pex1/6 function involves substrate translocation through its central channel. ATPase activity of Pex6 D2 domains drive conformational changes, Pex1/6 movements during ATP binding and hydrolysis, overview)
Localisation: peroxisomal membrane (the peroxisomal proteins Pex1 and Pex6 form a heterohexameric type II AAA+ ATPase complex)
Subunits: heterohexamer (trimers of dimers, the peroxisomal proteins Pex1 and Pex6 form a heterohexameric type II AAA+ ATPase complex. The heterohexamer forms a trimer of Pex1/6 dimers with a triangular geometry that is atypical for AAA+ complexes. While the C-terminal nucleotide-binding domains (D2) of Pex6 constitute the main ATPase activity of the complex, both D2 harbour essential substrate-binding motifs)
Molecular weight: 700000 Da (pex1p/pex6p complex)
Cloning: overexpression of the pex1p/pex6p complex in Escherichia coli or yeast, the complex assembles in the presence of a nucleotide
Names used: Pex1/6 AAA+ complex

Goto-Yamada, S.; Mano, S.; Nakamori, C.; Kondo, M.; Yamawaki, R.; Kato, A.; Nishimura, M. Chaperone and protease functions of LON protease 2 modulate the peroxisomal transition and degradation with autophagy (2014), Plant Cell Physiol., 55, 482-496.
Organisms: Arabidopsis thaliana
Protein: LON2 (O64948) (Lon protease homolog 2, peroxisomal; gene apem10)
Cofactors: ATP
Function: malfunction (the Arabidopsis apem10 mutant displays accelerated peroxisome degradation and a dramatically reduces number of peroxisomes. LON2 deficiency causes enhanced peroxisome degradation by autophagy, and peroxisomal proteins accumulates in the cytosol due to a decrease in the number of peroxisomes. The loss of function of LON2 leads to accelerated autophagy, accumulation of electron-dense inclusions in the peroxisome matrix and a delay in the elimination of glyoxysomal enzymes during post-germinative growth. apem10 phenotype, overview); metabolism (the enzyme is involved in LON2- and autophagy-dependent degradation pathways during the functional transition of peroxisomes, two hypothetical mechanisms proposed for the functional transition of glyoxysomes to leaf peroxisomes, modeling); physiological function (LON2 is involved in the peroxisomal functional transition and basal quality control of peroxisomes. Chaperone and protease functions of LON protease 2 modulate the peroxisomal transition and degradation with autophagy. Proteolytic consequence of LON2 for the degradation of peroxisomal proteins, unnecessary proteins are eliminated by LON2- and autophagy-dependent degradation pathways during the functional transition of peroxisomes. LON2 plays dual roles as an ATP-dependent protease and a chaperone. The chaperone domain of LON2 is essential for the suppression of autophagy, whereas its peptidase domain interferes with this chaperone function, indicating that intramolecular modulation between the proteolysis and chaperone functions of LON2 regulates degradation of peroxisomes by autophagy)
Localisation: peroxisome
Source tissue: leaf
Variants: Q144stop (naturally occuring mutation, gene At5g47040 expression is sufficient to rescue the apem10 phenotype, overview)
Cloning: gene At5g47040, DNA and amino acid sequence determination and analysis, isozyme LON2 is encoded by gene aberrant peroxisome morphology 10, apem10
Names used: APEM10; LON protease 2; lon2; peroxisomal protease LON2

Reumann, S.; Ma, C.; Lemke, S.; Babujee, L. AraPerox. A database of putative Arabidopsis proteins from plant peroxisomes (2004), Plant Physiol., 136, 2587-2608.
Organisms: Arabidopsis thaliana
Protein: LON2 (O64948) (Lon protease homolog 2, peroxisomal; gene LON2 or At5g47040)
Function: metabolism (turnover of peroxisomal enzymes may be regulated by a peroxisomal homologue of the mitochondrial Lon protease)
Localisation: peroxisome
Source tissue: leaf
Names used: lon protease

Blok, N.B.; Tan, D.; Wang, R.Y.; Penczek, P.A.; Baker, D.; DiMaio, F.; Rapoport, T.A.; Walz, T. Unique double-ring structure of the peroxisomal Pex1/Pex6 ATPase complex revealed by cryo-electron microscopy (2015), Proc. Natl. Acad. Sci. USA, 112, E4017-E4025.
Organisms: Saccharomyces cerevisiae
Protein: PEX1 (P24004), PEX6 (P33760) (PEX1 (P24004): PEX1; PEX6 (P33760): PEX6)
Reaction and mechanism: ATP + H2O = ADP + phosphate (ATP hydrolysis occurs in a unidirectional manner around the ring, with one subunit primarily affecting ATP hydrolysis of only one of the neighboring subunits. ATP binding is initiated on one side of the ring at the nucleotide-free sites where the subunits are most widely spaced)
Natural substrates and products: ATP + H2O -> ADP + phosphate
Substrates and products: ATP + H2O -> ADP + phosphate (nucleotide hydrolysis by the ATPase domain of Pex1); ATP + H2O -> ADP + phosphate (nucleotide hydrolysis by the ATPase domain of Pex6)
Metals and ions: Mg2+ (required)
Function: evolution (Pex1 and Pex6 are members of the AAA family of ATPases); malfunction (mutations in the proteins frequently cause peroxisomal diseases); enzyme Pex1p/Pex6p complex structure modeling using a computational approach that combines Monte Carlo placement of structurally homologous domains into density maps with energy minimization and refinement protocols. Pex1 and Pex6 assemble into hexameric double rings and perform vital functions, structure-function relationship, molecular models. Comparison of the structures of the Pex1/Pex6 complex determined in presence of ATPgammaS and ADP; physiological function (ATP hydrolysis at both Pex1p/Pex6p complex sites is needed for cell viability)
Localisation: peroxisome (peroxisomal Pex1/Pex6 ATPase complex)
Subunits: heterohexamer (the enzyme complex exhibts a unique double-ring structure, cryo-electron microscopy)
Temperature optimum: 25 °C (assay at)
Cloning: recombinant coexpression of Pex1 and Pex6 in yeast cells with an N-terminal SBP tag on Pex1 and an N-terminal His14 tag on Pex6
Purification: co-purification of recombinant Strep-tagged Pex1 and His6-tagged Pex6 from yeast cells by sequential affinity chromatography on Ni-NTA and streptavidin agarose resins, followed by gel filtration
Names used: peroxisomal Pex1/Pex6 ATPase complex; Pex1; Pex1/Pex6 complex; PEX6

Law, K.B.; Bronte-Tinkew, D.; Di Pietro, E.; Snowden, A.; Jones, R.O.; Moser, A.; Brumell, J.H.; Braverman, N.; Kim, P.K. The peroxisomal AAA ATPase complex prevents pexophagy and development of peroxisome biogenesis disorders (2017), Autophagy, 13, 868-884 .
Organisms: Homo sapiens
Natural substrates and products: ATP + H2O -> ADP + phosphate
Function: malfunction (enzyme complex absence results in the selective degradation of the peroxisome. Loss of the enzyme complex does not prevent matrix protein import, but instead causes an upregulation of peroxisome degradation by macroautophagy, or pexophagy. The loss of enzyme complex function in cells results in the accumulation of ubiquitinated PEX5 on the peroxisomal membrane that signals pexophagy); metabolism (the peroxisomal enzyme-complex is required to remove the ubiquitinated form of the shuttling peroxisomal matrix protein receptor, PEX5, from the peroxisomal membrane); physiological function (the peroxisomal enzyme-complex is required for peroxisome quality control)
Localisation: peroxisome
Source tissue: HeLa cell
Variants: G843D (the mutation of the PEX1 component causes a mild form of peroxisome biogenesis disorder)
Names used: peroxisomal AAA ATPase complex; Pex1; PEX6

Schwerter, D.P.; Grimm, I.; Platta, H.W.; Erdmann, R. ATP-driven processes of peroxisomal matrix protein import (2017), Biol. Chem., 398, 607-624 .
Organisms: Saccharomyces cerevisiae
Natural substrates and products: ATP + H2O -> ADP + phosphate
Function: metabolism (the ATPases Pex1p and Pex6p form a heterohexameric complex, which is recruited to the peroxisomal import machinery by the membrane anchor protein Pex15p. The Pex1p/Pex6p complex recognizes the ubiquitinated import receptors, pulls them out of the membrane and releases them into the cytosol)
Localisation: cytosol (the Pex1p/Pex6p complex exhibits a dual localization, with one fraction anchored to the peroxisomal membrane by its interaction to Pex15p and the second fraction located in the cytosol); peroxisomal membrane (the Pex1p/Pex6p complex exhibits a dual localization, with one fraction anchored to the peroxisomal membrane by its interaction to Pex15p and the second fraction located in the cytosol)
Subunits: heterohexamer (the ATPases Pex1p and Pex6p represent a heterohexameric enzyme complex)
Names used: AAA+-ATPase; ATPase associated with various cellular activities; Pex1p; Pex6p

Schwartzkopff, B.; Platta, H.W.; Hasan, S.; Girzalsky, W.; Erdmann, R. Cysteine-specific ubiquitination protects the peroxisomal import receptor Pex5p against proteasomal degradation (2015), Biosci. Rep., 35, e00215 .
Organisms: Saccharomyces cerevisiae
Natural substrates and products: ATP + H2O -> ADP + phosphate
Function: malfunction (the receptor Pex5p is released from the membrane back to the cytosol in an ATP-dependent manner by the AAA-type ATPases Pex1p and Pex6p)
Localisation: peroxisome
Names used: ATPase associated with various cellular activities; peroxin; peroxisomal AAA complex; Pex1p; Pex6p

Tan, D.; Blok, N.B.; Rapoport, T.A.; Walz, T. Structures of the double-ring AAA ATPase Pex1/Pex6 involved in peroxisome biogenesis (2016), FEBS J., 283, 986-992 .
Organisms: Saccharomyces cerevisiae
Natural substrates and products: ATP + H2O -> ADP + phosphate; the Pex1/Pex6 complex acts on ubiquitinated Pex5
Function: malfunction (mutations in Pex1 and Pex6 cause more than 80% of peroxisome biogenesis disorder cases, including Zellweger syndrome)
Names used: Pex1/Pex6 complex

Saffert, P.; Enenkel, C.; Wendler, P. Structure and function of p97 and Pex1/6 type II AAA+ complexes (2017), Front. Mol. Biosci., 4, 33 .
Organisms: Caenorhabditis elegans, Saccharomyces cerevisiae
Natural substrates and products: ATP + H2O -> ADP + phosphate [Saccharomyces cerevisiae, Caenorhabditis elegans]
Metals and ions: Mg2+ (dependent on) [Saccharomyces cerevisiae, Caenorhabditis elegans]
Activators (+): Syt1 (the cytoplasmic fragment of synaptotagmin Syt1 can substantially increase the basal ATPase activity by approximately 4fold) [Caenorhabditis elegans]
Function: malfunction (mutations in Pex1 and Pex6 cause peroxisome biogenesis disorders) [Saccharomyces cerevisiae]; physiological function (the enzyme plays a role in many processes, including endoplasmic reticulum-associated protein degradation) [Caenorhabditis elegans]; physiological function (the Pex1/Pex6 complex dislocates and recycles the transport receptor Pex5 from the peroxisomal membrane during peroxisomal protein import) [Saccharomyces cerevisiae]
Subunits: heterohexamer (Pex1 and Pex6 forma heterohexamer composed of a trimer of Pex1/6 dimers) [Saccharomyces cerevisiae]
Names used: Cdc48 [Caenorhabditis elegans]; p97/VCP [Caenorhabditis elegans]; peroxin [Saccharomyces cerevisiae]; PEX1/6 [Saccharomyces cerevisiae]; Pex1/6 type II AAA+ complex [Saccharomyces cerevisiae]; Pex1/Pex6 complex [Saccharomyces cerevisiae]; valosin-containing protein [Caenorhabditis elegans]

Pedrosa, A.G.; Francisco, T.; Ferreira, M.J.; Rodrigues, T.A.; Barros-Barbosa, A.; Azevedo, J.E. A mechanistic perspective on PEX1 and PEX6, two AAA+ proteins of the peroxisomal protein import machinery (2019), Int. J. Mol. Sci., 20, 5246 .
Organisms: Saccharomyces cerevisiae
Natural substrates and products: ATP + H2O -> ADP + phosphate; a set of proteins, PEX1, PEX6 and a poorly conserved tail-anchored membrane protein, is required to extract monoubiquitinated PEX5 from the docking/translocation module. The PEX15 fragment is acting as a substrate for PEX1/PEX6
Localisation: membrane
Names used: AAA+-type II ATPase; Pex1; PEX6; REM (the receptor export module (REM) comprises two members of the ATPases associated with diverse cellular activities (AAA+) family, PEX1 and PEX6, and a membrane protein that anchors the ATPases to the organelle membrane)

Pedrosa, A.G.; Francisco, T.; Bicho, D.; Dias, A.F.; Barros-Barbosa, A.; Hagmann, V.; Dodt, G.; Rodrigues, T.A.; Azevedo, J.E. Peroxisomal monoubiquitinated PEX5 interacts with the AAA ATPases PEX1 and PEX6 and is unfolded during its dislocation into the cytosol (2018), J. Biol. Chem., 293, 11553-11563 .
Organisms: Homo sapiens
Natural substrates and products: ATP + H2O -> ADP + phosphate
Substrates and products: the bona fide substrate membrane docking/translocation module-embedded monoubiquitinated PEX5 interacts directly with both enzyme forms PEX1 and PEX6 through its ubiquitin moiety. The PEX5 polypeptide chain is globally unfolded during the ATP-dependent extraction event
Localisation: peroxisome
Subunits: x * 104000, PEX6, SDS-PAGE; x * 141000, PEX1, SDS-PAGE
Names used: ATPase associated with diverse cellular activities; Pex1; PEX6

Schwerter, D.; Grimm, I.; Girzalsky, W.; Erdmann, R. Receptor recognition by the peroxisomal AAA complex depends on the presence of the ubiquitin moiety and is mediated by Pex1p (2018), J. Biol. Chem., 293, 15458-15470 .
Organisms: Saccharomyces cerevisiae
Natural substrates and products: ATP + H2O -> ADP + phosphate; the natural substrate for the Pex1p-Pex6p-dependent release is monoubiquitinated Pex5p
Function: metabolism (Pex5p recognition by the peroxisomal AAA complex depends on the presence of the ubiquitin moiety and is mediated by enzyme Pex1p)
Localisation: peroxisomal membrane
Subunits: x * 110000, Pex6p, SDS-PAGE; x * 120000, Pex1p, SDS-PAGE
Names used: ATPase associated with various cellular activities; peroxisomal AAA complex; Pex1p; Pex6p

Gardner, B.M.; Castanzo, D.T.; Chowdhury, S.; Stjepanovic, G.; Stefely, M.S.; Hurley, J.H.; Lander, G.C.; Martin, A. The peroxisomal AAA-ATPase Pex1/Pex6 unfolds substrates by processive threading (2018), Nat. Commun., 9, 135 .
Organisms: Saccharomyces cerevisiae
Natural substrates and products: ATP + H2O -> ADP + phosphate
Substrates and products: the protein translocase unfolds Pex15 in a pore-loop-dependent and ATP-hydrolysis-dependent manner. Pex15 binds the N-terminal domains of enzyme Pex6, before its C-terminal disordered region engages with the pore loops of the motor, which then processively threads Pex15 through the central pore. Furthermore, Pex15 directly binds the cargo receptor Pex5, linking Pex1/Pex6 to other components of the peroxisomal import machinery
Inhibitors (-): Pex15 (Pex15 inhibits the ATPase activity of Pex1/Pex6 in a pore-loop-dependent manner because its cytosolic portion is recognized as a substrate)
Function: physiological function (the enzyme complex Pex1/Pex6 plays a role in mechanical unfolding of peroxins or their extraction from the peroxisomal membrane during matrix-protein import)
Localisation: peroxisome
Variants: T246A (the mutation of the Pex6 peptide decreases the apparent affinity of Pex1/Pex6 for Pex15 from 0.0006 to 0.002 mM); V245A (the mutation of the Pex6 peptide decreases the apparent affinity of Pex1/Pex6 for Pex15 from 0.0006 to 0.002 mM)
Subunits: heterohexamer (Pex1 and Pex6 form a single, heterohexameric type-2 AAA-ATPase motor)
Cloning: expressed in Escherichia coli BL21
Purification: Ni-NTA column chromatography, anti-FLAG M2 affinity resin column chromatography, and Superose 6 gel filtration
Names used: AAA-ATPase; Pex1/Pex6

Gonzalez, K.L.; Fleming, W.A.; Kao, Y.T.; Wright, Z.J.; Venkova, S.V.; Ventura, M.J.; Bartel, B. Disparate peroxisome-related defects in Arabidopsis pex6 and pex26 mutants link peroxisomal retrotranslocation and oil body utilization (2017), Plant J., 92, 110-128 .
Organisms: Arabidopsis thaliana
Protein: PEX1 (Q9FNP1), PEX6 (Q8RY16) (PEX1 and PEX6; ecotype Columbia-0)
Natural substrates and products: ATP + H2O -> ADP + phosphate
Function: malfunction (PEX6 mutants show growth defects, impaired matrix protein processing and decreased PEX5 levels); metabolism (a complex of the PEX1 and PEX6 ATPases and the PEX26 tail-anchored membrane protein removes ubiquitinated PEX5 from the peroxisomal membrane); physiological function (the enzyme complex plays a role in the import and export of peroxisomal proteins and in oil body utilization)
Localisation: peroxisome
Subunits: heterohexamer
Names used: AAA protein; ATPase associated with various cellular activities; peroxin ATPase complex; peroxisome-associated ATPase; Pex1; PEX6

Grimm, I.; Saffian, D.; Girzalsky, W.; Erdmann, R. Nucleotide-dependent assembly of the peroxisomal receptor export complex (2016), Sci. Rep., 6, 19838 .
Organisms: Saccharomyces cerevisiae
Natural substrates and products: ATP + H2O -> ADP + phosphate; the Pex1p/Pex6p enzyme complex is able to bind efficiently to Pex15p in vivo. Pex6p mediates binding to the cytosolic part of Pex15p via a direct interaction
Cofactors: ATP
Function: metabolism (the two AAA-ATPases Pex1p and Pex6p are required for biogenesis of peroxisomes. At the peroxisomal membrane, the enzyme complex is responsible for the release of the import receptor Pex5p at the end of the matrix protein import cycle)
Localisation: cytosol; peroxisomal membrane
Subunits: heterohexamer
Molecular weight: 700000 Da (in the presence of ATP, Pex6p and Pex1p both peaked at a size of approximately 700000 Da, gel filtration)
Cloning: expressed in Escherichia coli Tuner (DE3) cells
Purification: Ni-NTA column chromatography, GSH-agarose column chromatography and Superose 6 gel filtration
Names used: AAA-ATPase; AAA-complex; peroxisomal receptor export complex; Pex1/6p-complex; Pex1p; Pex6p